Metastasis and MAPK Pathways
Metastasis and MAPK Pathways. Mateusz Kciuk, et al. Int J Mol Sci. 2022 Apr;23(7):3847. PMC8998814, F5

Activation and downstream targets of P38 MAPK. P38 MAPK is activated through several mechanisms. The canonical MAPK signaling module involves sequential phosphorylation and activation events that pass down from MAP3Ks to MAP2Ks, and from MAP2Ks to P38 MAPK. In response to various external stresses and signals (e.g., oxidative stress, UV irradiation, DNA-damage chemotherapeutic agents, and cytokines), several MAP3Ks can trigger activation of P38 signaling, such as TAK1, MEKK1-4, MLK2/3, and ASK1/2. Three MAP2Ks, namely MKK3, MKK6, and MKK4, are direct upstream activators of P38 MAPK. In addition to canonical activation, P38a, the best-characterized member of the P38 kinase family, can also be activated through autophosphorylation. P38 MAPK has been reported to phosphorylate more than 100 proteins, highlighting the versatility of this signaling pathway. Prominent downstream targets include transcription factors, protein kinases, and phosphatases, growth factor receptors, as well as key regulators of cell cycle and apoptosis (depicted in the main text of the article). Based on [].

Automatic matches of the figure's words to Homo sapiens gene names (unchecked): ATF1, ATF2, ATF6, TP53, FOXC1, FGFR1, PPP2CA, SOX4, SOX13
